Receptor: GLYCAM1
Organism: Homo sapiens
Protein name: Putative glycosylation-dependent cell adhesion molecule 1

Ligands in cell-cell communication lists:
SELL (L-selectin): listed by CellChatDB (via LIANA), CellChatDB v2, OmniPath ligrecextra; SELL signalling; cell-cell contact; KEGG: hsa04514